Assessment of network module identification across complex diseases
Assessment of network module identification across complex diseases. Sarvenaz Choobdar, et al. Nat Methods. 2019 Sep;16(9):843-852. PMC6719725, F6

a–c, The modules are from the STRING protein–protein interaction networks and were generated using the consensus method. Node colors correspond to Pascal gene scores in the respective GWAS (). For the two inflammatory disorders (a,b), red squares indicate genes causing monogenic immunodeficiency disorders (enrichment P values of 4.1 × 10−8 and 1.2 × 10−6, respectively (one-sided Fisher’s exact test)). a, Module associated with rheumatoid arthritis (n = 25 genes, FDR-corrected Pascal P = 0.04) that is involved in T cell activation. A costimulatory pathway is highlighted green, T cell response is regulated by activating (CD28) and inhibitory (CTLA4) surface receptors, which bind B7 family ligands (CD80 and CD86) expressed on the surface of activated antigen-presenting cells. The therapeutic agent CTLA4-Ig binds and blocks B7 ligands, thus inhibiting T cell response. b, Cytokine signaling module associated with inflammatory bowel disease (n = 42 genes, FDR-corrected Pascal P = 0.0006). The module includes the four known Janus kinases (JAK1-3 and TYK2, highlighted green), which are engaged by cytokine receptors to mediate activation of specific transcription factors (STATs). Inhibitors of JAK–STAT signaling are being tested in clinical trials for both ulcerative colitis and Crohn’s disease. c, Module associated with myocardial infarction (n = 36 genes, FDR-corrected Pascal P = 0.0001) comprising two main components of the NO/cGMP signaling pathway (endothelial nitric oxide synthases (NOS1-3) and soluble guanylate cyclases (GUCY1A2, GUCY1A3 and GUCY1B3), highlighted green), a key therapeutic target for cardiovascular disease.

Text mining of the figure suggests these Homo sapiens genes: CTLA4, CBLB, MPO, POR, REL, CD4, EOMES, HTRA4, STAT4, GRAP2, TFF3, RICTOR, HTRA2, LAT, RETNLB, IL17F, STAP2, SLA, RELA, EIF4EP2, DOK2, GRAP, TFF2
